MetaCyc pathway: (5Z)-icosenoate biosynthesis

2 reactions in ModelSEED biochemistry, ordered through shared intermediates.

1. rxn24873 | RXN-8372.c | Icosanoyl-CoA <=> 2 H+ + delta5-eicosenoyl-CoA | dG'0 2.0 +/- 0.5 kcal/mol (eQuilibrator)
2. rxn47634 | unnamed reaction | O2 + 2 H+ + Icosanoyl-CoA + 2 FERROCYTOCHROME-B5 <=> 2 H2O + delta5-eicosenoyl-CoA + 2 FERRICYTOCHROME-B5 | EC 1.14.19.10

Classes: Unsaturated Fatty Acid Biosynthesis; Fatty Acid Biosynthesis; Fatty Acid and Lipid Biosynthesis